AVP
Organism: Homo sapiens
Identifier: P01185
Protein name: Vasopressin-neurophysin 2-copeptin

Regulation collected from pathway and interaction resources:
- Signalling regulators without a cited paper, each activates AVP: ADCYAP1, CRH, IL6, TNF [Wang]; BRCC3, CTSB, CTSH, GSDMD, IFNA1, IFNB1, IFNG, MAVS, MLKL, NEK7, NFKB1, PPIP5K1, SGTA, SUGT1, TXNIP [KEGG]
- Signalling regulators without a cited paper, each inhibits AVP: CISH, GPSM3, IRGM [KEGG]; HMOX1, NPFF, NPPC, TGFB1 [Wang]
- ESR2 (Estrogen receptor beta) induces transcription of AVP [ExTRI, GEREDB, TRRUST, DoRothEA confidence D; PMID 11089536, 12834440, 17412808, 19383875]
- USF2 (Upstream stimulatory factor 2) induces transcription of AVP [ExTRI, GEREDB, PAZAR, RegNetwork, TFactS, TRED, DoRothEA confidence D; PMID 15856526, 10585887, 12403649]
- REST (RE1-silencing transcription factor) inhibits (majority of sources) or activates AVP [ExTRI, NTNU.Curated, TRRUST, DoRothEA confidence D; PMID 10537286, 12220737]
- ESR1 (Estrogen receptor) induces transcription of AVP [ExTRI, PAZAR, RegNetwork, TRED, TRRUST, DoRothEA confidence A; PMID 11089536]
- MYC (Myc proto-oncogene protein) induces transcription of AVP [DoRothEA-A, HTRI, HTRIdb, RegNetwork, TRED, DoRothEA confidence A; PMID 12695333]
- NFKB1 (Nuclear factor NF-kappa-B p105 subunit) induces transcription of AVP [ExTRI, KEGG; PMID 12454009]
- Transcription factors without a cited paper, each regulates transcription of AVP: BMAL1 [TFe, DoRothEA confidence A]
- Binding partners, no direction known: CRYAB [HINT, Lit-BM-17; PMID 16274233, 17075130]

Intercellular roles and location: extracellular, intracellular, ligand, secreted